dinitrophenylhydrazine
Oryctolagus cuniculus, Comparative Toxicogenomics Database, MeSH C446799

Interactions in context:
- dinitrophenylhydrazine inhibits the reaction [4-hydroxy-2-nonenal binds to PDGFRB protein] (PMID 16527993)
